Diethylstilbestrol
Rattus norvegicus, Comparative Toxicogenomics Database, MeSH D004054

Diethylstilbestrol results in increased expression of mRNA:
- Aco1, Apex1, Atf3, Bax, Btg2, Ccnb1, Ccnd1, Ccng1, Cct3, Cdc20, Cdk1, Cdk16, Cdk4, Cdkn1a, Cgref1, Cr1l, Cstb, Ctsd, Cxcl10, Ddah1, Ddx21, Dkc1, Dut, Eef1g, Eef2, Eif4ebp1, Ephx1, Fam162a, Fkbp4, Gadd45a, Gas6, Gclc, Gdf15, Grpel1, Gsr, Gss, Gsta2, H2ax, H2az1, Hdc, Hmgb2, Hmox1, Hsf1, Hspa9, Hspb1, Hspe1, Hsph1, Ide, Igfbp1, Lgals3, Mcm6, Mdm2, Mgmt, Mt1a, Mt2, Myc, Nap1l1, Npm1, Nqo1, Nrg1, Nupr1, Odc1, Pcna, Phgdh, Psma1, Psma2, Psma4, Psma5, Psma7, Psmb1, Psmb3, Psmb4, Psmb5, Psmc1, Psmc2, Psmc4, Psmc5, Psmd1, Ptp4a1, Pttg1, Rheb, Rpl10, Rpl10a, Rpl13, Rpl15, Rpl17, Rpl23, Rpl6, Rpl7a, Rpl8, Rps15a, Rps19, Rps24, Rps27l, Rps3, Rps4x, Rps7, Rpsa, Selenow, Stmn1, Tat, Timm10b, Timp1, Top2a, Tuba1c, Tubb5, Tyms, Vegfa, Zmat3 (PMID 15890375)
- Abcd2, Actg2, Adar, Adrb3, Akap9, Alms1, Arhgef25, Arhgef5, Arvcf, Asgr2, Atg2b, Bspry, Casp8, Cav1, Cavin2, Ccn1, Cd52, Clca1, Clk1, Csn2, Dcaf11, Drd5, Duox2, Ecpas, Ehd2, Emcn, Fabp3, Fibin, Filip1l, Gadd45g, Gna12, Qtman, Hoxa5, Hsd11b2, Igf2, Igfbp6, Inpp5b, Irs3, Katnb1, Lama4, Loxl3, Lrat, Lyrm1, Mafk, Megf8, Meox2, Mfap4, Mgp, Mmp23, Muc1, Nacad, Nedd9, Nexn, Nnt, Pcp4, Pdlim3, Phtf1, Pkp2, Pou3f3, Qpct, Rassf6, Rassf9, Rbm26, Rcbtb1, Rlf, Rwdd2b, Sec24c, Serpinb6b, Sfrp2, Slc22a1, Slc31a1, Slc49a4, Tfpi, Tmprss6, Trim28, Ube2c, Vsnl1, Zfp868 (PMID 21658437)
- Abcg2, Acadl, Acadm, Adora1, Adrb2, Apoe, Arg1, Atp6v1d, Avp, Becn1, Bin1, Birc5, Ca2, Cacna2d4, Cacng3, Cbx7, Cck, Ccl5, Cebpa, Cr2, Creb1, Cxcl14, Egln1, Egln3, Epas1, Esrra, Ezh1, Fdps, Gabbr1, Gabbr2, Gabra4, Gabrd, Gapdh, Gpd1, Gpr12, Gpr37, Grid2ip, Grm3, Igfbp5, Ihh, Insig1, Keap1, Klk6, Lhpp, Mcm7, Mdh1, Mgll, Mvd, Myh14, Ndrg1, Nfe2l2, Nr1d1, Nr1h2, Nsmf, Pc, Pepd, Pgf, Pmm1, Pmvk, Ppp2r2b, Prkg2, Ptger3, Rhob, Sdc1, Sema7a, Sgk1, Slc17a7, Snx1, Sod1, Spp1, Tagln, Tbcc, Tkt, Tpm2, Trak2, Vamp8 (PMID 37077353)
- Abcg8, Aif1l, Akr1b7, Alkbh6, Ap1m2, Atg14, Atpsckmt, Cab39l, Calml4, Cd83, Cenpa, Cidea, Dhcr7, Dtwd1, Dusp10, Enpep, Fbxo21, Fcrla, Fxyd3, Hdac5, Homer2, Ifitm1, Il18, Jup, Katna1, Kcne2, Khdc3, Leng1, Lgals5, Llgl2, Lmo1, Lrrc51, Madcam1, Mcm3ap, Mgst2, Mras, Mtfr2, Nectin1, Npl, Nr0b1, Nup214, Odf2, Pabpn1l, Pla2g2a, Rab3a, Rgs20, Riox2, Rmc1, Rpl39l1, Rpp25l, S100b, Scgb1c1, Sfrp4, Siah2, Stc1, Stradb, Sult1b1, Tacc3, Tex101, Thbs2, Tmem116, Ubxn4, Zfp667, Zfp703, Zfp93 (PMID 36653537)
- Ap1b1, Arih2, Atf4, Atp1b3, Atp2b1, B2m, Bnip3l, C3, Cldn5, Col1a2, Crabp2, Cycs, Cyp4a1, Dynll1, Egf, Egfr, Fxyd4, Gmeb2, Gnl3, Gstp1, Gtf2a2, H3f3b, Hist1h2bq, Hnf1b, Hsd11b1, Hsd17b10, Hsd17b7, Igf1, Irf1, Itga6, Klf9, Lhcgr, Lratd2, Lsp1, Map3k12, Mecr, Mt3, Nr2f6, Pdia4, Pfkm, Preb, Ptprg, Rac1, Rbp1, Sf3b4, Slc12a7, Slc40a1, Slc7a6os, Soat1, Sostdc1, Stat1, Tcf21, Tcf4, Tff2, Tgfbi, Tp53, Tpd52l2, Zhx1 (PMID 17011747)
- Acsl5, Aebp1, Arhgap15, Atp10d, Atp6ap1l, Bag1, Csgalnact1, Dusp1, Ehd4, Fam174c, Fos, Gal, Galnt14, Gch1, Htra1, Igfbp4, Il34, Kdr, Klk1b3, Litaf, Mef2d, Ncald, Ninj1, Papss2, Pcdh9, Pcsk6, Pdgfrl, Plod1, Prkcb, Rassf4, Rbbp4, Sdc2, Slc25a30, Slc38a4, Spink4, Spon1, Tgfb1, Tmed4, Tpp1, Wipi1 (PMID 17005392)
- Adipoq, Atxn3, Ccl7, Cd55, Clstn2, Dlg3, Emp1, Gabrp, Igsf6, Itgae, Itih4, Ldha, Marcks, Msmb, Muc4, Oxt, Resp18, Rpn2, S100a6, Sez6, Slc6a20a, Slpi, Src, Tank (PMID 17010207)
- Ccna1, Dnmt1, Dnmt3a, Hspa1a, Zbtb16 (PMID 35605701)
- Bdnf, Cdkn1b (PMID 17292805)
- Cyp1a1, Cyp1b1 (PMID 17129689)
- Cyp2b1, Cyp2b2 (PMID 7513451)
- Esr1, Esr2 (PMID 11108262)
- Pdgfra, Pdgfrb (PMID 12604637)
- Adm2 (PMID 16002435)
- Agtr2 (PMID 14722030)
- Cyp19a1 (PMID 15525594)
- Dio2 (PMID 22504913)
- Emx2 (PMID 21285323)
- Ezh2 (PMID 25088689)
- Gpx4 (PMID 17679765)
- HOTAIR (PMID 24533973)
- Hsp90ab1 (PMID 15229138)
- Kiss1 (PMID 33920546)
- Pgr (PMID 10397250)
- Prl (PMID 12804517)
- Rab27a (PMID 22946080)
- Reg3b (PMID 7758828)
- S100g (PMID 15070829)
- Star (PMID 23314658)
- Vip (PMID 12960047)

Diethylstilbestrol results in decreased expression of mRNA:
- Abi1, Acsl1, Adh1c, Adipoq, Adpgk, Adprs, Afp, Ahsg, Akap12, Akr1b15, Alb, Aldh1a2, Baz1b, Bcl7c, Calb2, Ccn1, Cdh11, Cfb, Clic2, Cma1, Cnn1, Crem, Ctss, Cyp21a1, Dab2, Deaf1, Dlk1, Drosha, Eln, Emd, Etnk2, Fabp4, Fads1, Fdx1, Fmod, Fuom, Gnb2, Got1, H19, H4c8, Hba-a1, Hba-a3, Hbb-b1, Hbb-bs, Hm13, Hp, Hsd17b1, Hsd17b8, Hsd3b3, Igf2, Igfbp2, Inhba, Inhbb, Insl3, Kansl3, Krt19, Lats1, Lnc001, Maf, Megf6, Mmgt1, Mrap, Mx2, Myh6, Myrf, Niban1, Plekhd1, Podxl, Por, Ptgds, Ptx3, Reps1, Rspo1, RT1-Bb, RT1-Da, Scarb1, Sec61g, Sidt2, Slain2, Slc38a4, Slc41a3, Slfn2, Snapc1, Ssbp3, Sult1a1, Svs5, Sycp3, Tekt3, Tgfb1i1, Tmem119, Tmem134, Tspan13, Tspyl1, Wt1, Zeb1, Zfp347, Zfp358, Zfp36l2, Zfp39 (PMID 36653537)
- Abcc8, Adcy7, Ap3b1, Atg2a, B2m, Batf3, Bche, C1s, C8h11orf71, Calca, Caskin1, Ccl2, Ccl7, Ccn3, Cd9, Cdkn1b, Celf2, Chrm3, Cldn14, Cmpk2, Col5a2, Col5a3, Cox5a, Cxcl10, Cyb561d2, Cyp1b1, Ddit4l, Dhx58, Dlx3, Dvl3, Ecm1, Eif4e3, Ezr, Fcrl2, Foxe1, Fut2, Fxyd7, Gabrq, Gbp2, Gcnt3, Gzma, H1f4, Hes1, Hpgd, Irf2bpl, Irf7, Irx2, Kcnj11, Klrk1, Lcn2, Ltk, Ly86, Lyve1, Mgst3, Mmp12, Mro, Msln, Nectin1, Odc1, Pianp, Pir, Pitpnm1, Ppp1r2, Ptms, Ptprcap, Rassf8, Samd9, Slc12a7, Slc13a3, Slc16a3, Smc2, Smim38, Stat2, Stat5a, Stc2, Tcf3, Tfdp2, Tmem106a, Tppp3, Uba7, Ubd, Upk3bl1, Usp18, Vars1, Wwc1, Zbp1 (PMID 21658437)
- Adcy6, Apaf1, Cacna1h, Cacna1i, Cacnb1, Cacng4, Cdk2, Cdk6, Cpt1b, Crhr2, Dlat, Dnmt3a, Dnmt3b, Ets1, Ezh2, Fezf1, Gabra5, Gabre, Ghr, Gpam, Gpr17, Grik2, Hmgcr, Igsf10, Kctd12b, Mc3r, Mkrn3, Mmp14, Neto1, Npr3, Npw, Npy2r, Nr5a1, Pacs1, Pdyn, Per3, Pnpla6, Prc1, Prdm1, Pten, Rapgef1, Runx2, Rxra, Rxrg, Sema3a, Sirt1, Sirt2, Slc38a3, Stat3, Stim1, Stxbp5, Tshr (PMID 37077353)
- Adgrb3, Bambi, Dapl1, Epdr1, Fgf2, Hap1, Kcnk2, Mapt, Msl3l2, Myc, Nalcn, Ndn, Nefl, Nell2, Penk, Ppp2r2b, Pvalb, Rab38, S100g, Snca, Sox2, Stx1a, Vamp3 (PMID 17005392)
- Atp2b1, Bnip3l, Dynll1, H3f3b, Hnf1b, Klf9, Lhcgr, Pfkm, Preb, Rpl6, S100a6, Sostdc1, Tcf21, Tgfbi (PMID 17011747)
- Cgrrf1, Dpyd, Dusp6, Fn1, Igfbp3, Obp3, Rb1, Tsc22d1, Xdh (PMID 15890375)
- Ca8, Gdf10, Gria2, Mmp3 (PMID 22504913)
- Gck, Hnf1a, Pdx1, Slc2a2 (PMID 22946080)
- Acrv1, Amh, Ccnb1 (PMID 35605701)
- Csn2, Lalba, Prlr (PMID 22349186)
- Cyp11a1, Cyp17a1, Star (PMID 22615892)
- Gadd45a, Pcna, Tp53 (PMID 17125941)
- Cyp19a1, Oxt (PMID 33920546)
- Hoxa10, Hoxa11 (PMID 18653720)
- Itgb3, Pgr (PMID 21285323)
- Agtr1b (PMID 14722030)
- Clu (PMID 17558187)
- Esr1 (PMID 11108262)
- Gnrhr (PMID 12653219)
- Hsd3b1 (PMID 17229994)
- Kiss1 (PMID 24316331)
- Vegfa (PMID 19696011)

Diethylstilbestrol results in increased expression of protein:
- Pcna, Prl, Vegfa, Vip (PMID 12960047)
- Cct2, Glul (PMID 20932895)
- Esr1, Pgr (PMID 11748029)
- Fas, Faslg (PMID 12477725)
- Hsp90aa1, Hsp90ab1 (PMID 15229138)
- Pdgfra, Pdgfrb (PMID 12604637)
- Agtr2 (PMID 14722030)
- Bax (PMID 17009535)
- Csn2 (PMID 21658437)
- Cyp19a1 (PMID 15525594)
- Ezh2 (PMID 25088689)
- Lhb (PMID 16537657)
- Nppa (PMID 15283993)
- Nr2f2 (PMID 22615892)

Diethylstilbestrol results in decreased expression of protein:
- Esr1, Hoxa10, Pgr (PMID 21285323)
- Cyp11a1, Tspo (PMID 23873838)
- Cyp17a1, Inha (PMID 9361775)
- Fshb, Star (PMID 16537657)
- Odf2, Txnl1 (PMID 20932895)
- Ar (PMID 11748029)
- Atp6v1b2 (PMID 12297525)
- Bcl2 (PMID 17009535)
- Csn2 (PMID 22349186)
- Ctnnb1 (PMID 26911934)
- Hoxa1 (PMID 22198180)
- Tgfb1 (PMID 12960047)
- Vegfa (PMID 15677882)

Diethylstilbestrol affects the expression of mRNA:
- Alas1, Cga, Cyp19a1, Miox (PMID 36653537)
- Csn1s2a, Rgs4, Spink8, Wap (PMID 21658437)
- Esr1 (PMID 19696011)
- Kiss1 (PMID 24316331)

Diethylstilbestrol binds to protein:
- Afp (PMID 23013281)
- Ar (PMID 14565775)
- Esr1 (PMID 15204698)
- Esr2 (PMID 19913605)

Diethylstilbestrol results in increased activity of protein:
- Gba1, Ugcg (PMID 9101438)
- Casp12 (PMID 20932895)
- Esr1 (PMID 17174995)

Diethylstilbestrol affects the expression of protein:
- Esr1 (PMID 17592034)
- Insl3 (PMID 23314658)
- Lhb (PMID 15888928)

Diethylstilbestrol affects the activity of protein:
- Esr1 (PMID 15746884)
- Odc1 (PMID 7981127)

Diethylstilbestrol results in decreased activity of protein:
- Akr1c13 (PMID 16788056)

Diethylstilbestrol affects the expression of mRNA alternative form:
- Esr1 (PMID 17592034)

Diethylstilbestrol affects the secretion of protein:
- Gnrh1 (PMID 24316331)

Diethylstilbestrol results in increased phosphorylation of protein:
- Mapk1 (PMID 17174995)

Diethylstilbestrol affects the metabolism of protein:
- Pdia3 (PMID 20932895)

Diethylstilbestrol results in increased secretion of protein:
- Prl (PMID 11108262)

Interactions in context:
- Diethylstilbestrol inhibits the reaction [Estradiol binds to AFP protein] (PMID 9748407)
- [Diethylstilbestrol co-treated with Flutamide] results in decreased expression of AR protein (PMID 12446607)
- Testosterone inhibits the reaction [Diethylstilbestrol results in decreased expression of ATP6V1B2 protein] (PMID 12297525)
- [Diethylstilbestrol results in decreased expression of CYP11A1 protein] which results in decreased abundance of 17-alpha-Hydroxyprogesterone (PMID 23873838)
- [Diethylstilbestrol results in decreased expression of CYP11A1 protein] which results in decreased abundance of Androstenedione (PMID 23873838)
- [Diethylstilbestrol results in decreased expression of CYP11A1 protein] which results in decreased abundance of Progesterone (PMID 23873838)
- [Diethylstilbestrol results in decreased expression of CYP11A1 protein] which results in decreased chemical synthesis of Pregnenolone (PMID 23873838)
- Diethylstilbestrol promotes the reaction [FSHB protein results in increased expression of CYP19A1 mRNA] (PMID 15878960)
- [Diethylstilbestrol co-treated with allyl sulfide] results in increased expression of CYP1A1 mRNA (PMID 17129689)
- Diethylstilbestrol inhibits the reaction [Tetrachlorodibenzodioxin results in increased expression of CYP1A1 mRNA] (PMID 14691211)
- [Diethylstilbestrol co-treated with allyl sulfide] results in increased expression of CYP1B1 mRNA (PMID 17129689)
- [EGF protein co-treated with Diethylstilbestrol] results in increased expression of MYC mRNA (PMID 12632255)
- Diethylstilbestrol inhibits the reaction [Cobalt results in increased expression of EPO mRNA] (PMID 23877121)
- Diethylstilbestrol inhibits the reaction [Cobalt results in increased expression of EPO protein] (PMID 23877121)
- Diethylstilbestrol inhibits the reaction [Oxygen deficiency results in increased expression of EPO mRNA] (PMID 23877121)
- Diethylstilbestrol inhibits the reaction [Oxygen deficiency results in increased expression of EPO protein] (PMID 23877121)
- Diethylstilbestrol inhibits the reaction [Estradiol binds to ESR1 protein] (PMID 15204698)
- Diethylstilbestrol inhibits the reaction [[Estradiol co-treated with Progesterone] results in increased expression of ESR1 protein] (PMID 18653720)
- ESR1 protein affects the susceptibility to Diethylstilbestrol (PMID 23620786)
- Diethylstilbestrol inhibits the reaction [16 alpha-iodoestradiol binds to ESR2 protein] (PMID 9048584)
- Diethylstilbestrol inhibits the reaction [Estradiol binds to ESR2 protein] (PMID 8650195)
- [Diethylstilbestrol co-treated with Estradiol] results in increased expression of EZH2 mRNA (PMID 25088689)
- [Diethylstilbestrol co-treated with Estradiol] results in increased expression of EZH2 protein (PMID 25088689)
- Testosterone inhibits the reaction [Diethylstilbestrol results in increased expression of FAS protein] (PMID 12477725)
- Testosterone inhibits the reaction [Diethylstilbestrol results in increased expression of FASLG protein] (PMID 12477725)
- Diethylstilbestrol affects the reaction [PRLH protein affects the expression of FOS protein] (PMID 15862908)
- Diethylstilbestrol promotes the reaction [FSHB protein results in increased expression of FSHR mRNA] (PMID 15878960)
- Diethylstilbestrol promotes the reaction [FSHB protein results in increased expression of INHA mRNA] (PMID 15878960)
- Diethylstilbestrol promotes the reaction [FSHB protein results in increased expression of INHBA mRNA] (PMID 15878960)
- Diethylstilbestrol promotes the reaction [FSHB protein results in increased expression of INHBB mRNA] (PMID 15878960)
- Diethylstilbestrol promotes the reaction [FSHB protein results in increased expression of LHCGR mRNA] (PMID 15878960)
- [allyl sulfide co-treated with Diethylstilbestrol] results in increased expression of GADD45A mRNA (PMID 17125941)
- 1,2-bis(2-aminophenoxy)ethane N,N,N',N'-tetraacetic acid acetoxymethyl ester inhibits the reaction [Diethylstilbestrol results in increased phosphorylation of and results in increased activity of MAPK1 protein] (PMID 15072920)
- AG 1879 inhibits the reaction [Diethylstilbestrol results in increased phosphorylation of and results in increased activity of MAPK1 protein] (PMID 15072920)
- Diethylstilbestrol results in increased phosphorylation of and results in increased activity of MAPK1 protein (PMID 15072920)
- Nystatin inhibits the reaction [Diethylstilbestrol results in increased phosphorylation of and results in increased activity of MAPK1 protein] (PMID 15072920)
- 1,2-bis(2-aminophenoxy)ethane N,N,N',N'-tetraacetic acid acetoxymethyl ester inhibits the reaction [Diethylstilbestrol results in increased phosphorylation of and results in increased activity of MAPK3 protein] (PMID 15072920)
- AG 1879 inhibits the reaction [Diethylstilbestrol results in increased phosphorylation of and results in increased activity of MAPK3 protein] (PMID 15072920)
- Diethylstilbestrol results in increased phosphorylation of and results in increased activity of MAPK3 protein (PMID 15072920)
- Nystatin inhibits the reaction [Diethylstilbestrol results in increased phosphorylation of and results in increased activity of MAPK3 protein] (PMID 15072920)
- [Diethylstilbestrol results in increased expression of NR2F2 protein] which results in decreased abundance of Testosterone (PMID 22615892)
- [allyl sulfide co-treated with Diethylstilbestrol] results in increased expression of PCNA mRNA (PMID 17125941)
- [Bromocriptine co-treated with vasoactive intestinal peptide, 4-chloro-Phe(6)-Leu(17)-] inhibits the reaction [Diethylstilbestrol results in increased expression of PCNA protein] (PMID 15677882)
- Bromocriptine inhibits the reaction [Diethylstilbestrol results in increased expression of PCNA protein] (PMID 15677882)
- vasoactive intestinal peptide, 4-chloro-Phe(6)-Leu(17)- inhibits the reaction [Diethylstilbestrol results in increased expression of PCNA protein] (PMID 15677882)
- Diethylstilbestrol inhibits the reaction [[Estradiol co-treated with Progesterone] results in increased expression of PGR protein] (PMID 18653720)
- [allyl sulfide co-treated with Diethylstilbestrol] results in increased expression of POLD1 mRNA (PMID 17125941)
- Bromocriptine inhibits the reaction [Diethylstilbestrol results in increased expression of PRL mRNA] (PMID 3625096)
- Bromocriptine inhibits the reaction [Diethylstilbestrol results in increased expression of PRL protein] (PMID 15677882, 3208992, 3625096)
- Bromocriptine inhibits the reaction [Diethylstilbestrol results in increased secretion of PRL protein] (PMID 3208992)
- mesulergine inhibits the reaction [Diethylstilbestrol results in increased secretion of PRL protein] (PMID 1421203)
- Nifedipine inhibits the reaction [Diethylstilbestrol results in increased secretion of PRL protein] (PMID 15811834, 17174995)
- Progesterone inhibits the reaction [Diethylstilbestrol results in increased expression of PRL protein] (PMID 19082791)
- vasoactive intestinal peptide, 4-chloro-Phe(6)-Leu(17)- inhibits the reaction [Diethylstilbestrol results in increased expression of PRL protein] (PMID 15677882)
- SELENOI gene affects the susceptibility to Diethylstilbestrol (PMID 15687265)
- Diethylstilbestrol affects the reaction [SLC6A3 protein affects the export of Dopamine] (PMID 19479021)
- [Bromocriptine co-treated with vasoactive intestinal peptide, 4-chloro-Phe(6)-Leu(17)-] inhibits the reaction [Diethylstilbestrol results in increased expression of TGFB1 protein] (PMID 15677882)
- Bromocriptine inhibits the reaction [Diethylstilbestrol results in decreased expression of TGFB1 protein] (PMID 15677882)
- vasoactive intestinal peptide, 4-chloro-Phe(6)-Leu(17)- inhibits the reaction [Diethylstilbestrol results in decreased expression of TGFB1 protein] (PMID 15677882)
- [allyl sulfide co-treated with Diethylstilbestrol] results in increased expression of TP53 mRNA (PMID 17125941)
- TSC2 gene mutant form results in increased susceptibility to Diethylstilbestrol (PMID 15937110)
- UGT2B1 protein results in increased glucuronidation of Diethylstilbestrol (PMID 11836149)
- [Bromocriptine co-treated with vasoactive intestinal peptide, 4-chloro-Phe(6)-Leu(17)-] inhibits the reaction [Diethylstilbestrol results in increased expression of VEGFA protein] (PMID 15677882)
- Bromocriptine inhibits the reaction [Diethylstilbestrol results in decreased expression of VEGFA protein] (PMID 15677882)
- vasoactive intestinal peptide, 4-chloro-Phe(6)-Leu(17)- inhibits the reaction [Diethylstilbestrol results in decreased expression of VEGFA protein] (PMID 15677882)
- [Bromocriptine co-treated with vasoactive intestinal peptide, 4-chloro-Phe(6)-Leu(17)-] inhibits the reaction [Diethylstilbestrol results in increased expression of VIP protein] (PMID 15677882)
- Bromocriptine inhibits the reaction [Diethylstilbestrol results in increased expression of VIP mRNA] (PMID 15677882)
- Bromocriptine inhibits the reaction [Diethylstilbestrol results in increased expression of VIP protein] (PMID 15677882)
- vasoactive intestinal peptide, 4-chloro-Phe(6)-Leu(17)- promotes the reaction [Diethylstilbestrol results in increased expression of VIP mRNA] (PMID 15677882)
- Diethylstilbestrol inhibits the reaction [[Estradiol co-treated with Progesterone] results in increased expression of VSX2 mRNA] (PMID 18653720)

Effects on cell and tissue processes:
- Diethylstilbestrol results in decreased apoptotic process, in Ovary (PMID 10556781)
- Diethylstilbestrol results in increased apoptotic process, in Spermatids (PMID 12477725)
- FAS affects the reaction [Diethylstilbestrol results in increased apoptotic process], in Spermatids (PMID 12477725)
- Testosterone inhibits the reaction [Diethylstilbestrol results in increased apoptotic process], in Spermatids (PMID 12477725)
- Diethylstilbestrol results in increased cell differentiation, in Mammary Glands, Animal (PMID 7588483)
- Diethylstilbestrol results in increased cell population proliferation, in Mammary Glands, Animal, Epithelial Cells (PMID 7588483)
- Diethylstilbestrol results in increased DNA methylation on cytosine within a CG sequence, in Spermatozoa (PMID 35605701)
- Diethylstilbestrol results in decreased embryo implantation, in Uterus (PMID 25486513)
- Diethylstilbestrol inhibits the reaction [Adenosine Triphosphate results in increased histamine secretion mediated by immunoglobulin], in Peritoneum, Mast Cells, Cells, Cultured (PMID 6422997)
- Diethylstilbestrol inhibits the reaction [Calcimycin results in increased histamine secretion mediated by immunoglobulin], in Peritoneum, Mast Cells, Cells, Cultured (PMID 6422997)
- Diethylstilbestrol inhibits the reaction [p-Methoxy-N-methylphenethylamine results in increased histamine secretion mediated by immunoglobulin], in Peritoneum, Mast Cells, Cells, Cultured (PMID 6422997)
- [Diethylstilbestrol results in decreased abundance of Adenosine Triphosphate] which results in decreased histamine secretion mediated by immunoglobulin, in Peritoneum, Mast Cells, Cells, Cultured (PMID 6422997)
- Diethylstilbestrol results in decreased histamine secretion mediated by immunoglobulin, in Peritoneum, Mast Cells, Cells, Cultured (PMID 6422997)
- Diethylstilbestrol results in increased Leydig cell proliferation, in Testis, Leydig Cells (PMID 23314658)
- Diethylstilbestrol affects male gonad development, in Testis (PMID 23314658)
- Diethylstilbestrol inhibits the reaction [[Ascorbic Acid co-treated with [Adenosine Diphosphate co-treated with ferric chloride]] results in increased membrane lipid catabolic process], in Microsomes, Liver (PMID 9303565)
- Diethylstilbestrol inhibits the reaction [tert-Butylhydroperoxide results in increased membrane lipid catabolic process], in Microsomes, Liver (PMID 9303565)
- Diethylstilbestrol results in increased negative regulation of testosterone biosynthetic process, in Testis (PMID 23873838)
- [Diethylstilbestrol results in increased negative regulation of testosterone biosynthetic process] which results in decreased abundance of Testosterone, in Testis (PMID 23873838)
- [Diethylstilbestrol results in increased negative regulation of testosterone biosynthetic process] which results in decreased abundance of Testosterone, in Blood (PMID 23873838)
- Clomiphene promotes the reaction [Diethylstilbestrol inhibits the reaction [Vitamin K results in increased positive regulation of blood coagulation]], in Blood (PMID 2821645)
- Diethylstilbestrol inhibits the reaction [Vitamin K results in increased positive regulation of blood coagulation], in Blood (PMID 2821645)
- Diethylstilbestrol results in increased positive regulation of cell death, in Pituitary Gland, Cell Line, Tumor (PMID 31566444)
- Diethylstilbestrol results in decreased positive regulation of cell population proliferation, in Endometrium, Stromal Cells (PMID 25486513)
- Acetylcysteine inhibits the reaction [Diethylstilbestrol results in increased reactive oxygen species metabolic process], in Spermatozoa (PMID 20815788)
- Diethylstilbestrol results in increased reactive oxygen species metabolic process, in Spermatozoa (PMID 20815788)
- Diethylstilbestrol results in decreased regulation of blood pressure, in Cardiovascular System (PMID 3180492)
- Diethylstilbestrol results in decreased regulation of organ growth, in Prostate (PMID 15800398)
- Diethylstilbestrol results in decreased regulation of testosterone biosynthetic process, in Fetus, Testis (PMID 23620786)
- Diethylstilbestrol affects the reaction [Estrogens results in increased regulation of transcription by RNA polymerase II], in Uterus (PMID 27478869)
- Diethylstilbestrol results in decreased spermatogenesis, in Epididymis (PMID 15800398)
